superpathway of thiamine diphosphate biosynthesis I (MetaCyc pathway)

14 reactions in ModelSEED biochemistry, ordered through shared intermediates.

1. ADP + 4-Amino-2-methyl-5-diphosphomethylpyrimidine => ATP + 4-Amino-5-phosphomethyl-2-methylpyrimidine
  ATP:4-amino-2-methyl-5-phosphomethylpyrimidine phosphotransferase, rxn03108; EC 2.7.4.7
2. Pyruvate + H+ + Glyceraldehyde3-phosphate <=> CO2 + 1-deoxy-D-xylulose5-phosphate
  1-Deoxy-D-xylulose-5-phosphate pyruvate-lyase (carboxylating), rxn03909; EC 2.2.1.7; dG'0 -8.1 +/- 1.3 kcal/mol (Group contribution)
3. 1-deoxy-D-xylulose5-phosphate + Iminoglycine + Thiocarboxyadenylated-ThiS-Proteins <=> 2 H2O + H+ + 2-[(2R,5Z)-2-Carboxy-4-methylthiazol-5(2H)-ylidene]ethyl phosphate + Thi-S
  thiazole synthase, rxn27289; EC 2.8.1.10
4. 2 H+ + 4-Amino-2-methyl-5-diphosphomethylpyrimidine + 2-[(2R,5Z)-2-Carboxy-4-methylthiazol-5(2H)-ylidene]ethyl phosphate => CO2 + PPi + Thiamine phosphate
  thiamin phosphate synthase, rxn23043; EC 2.5.1.3
5. ATP + H+ + Thiamine phosphate => ADP + TPP
  ATP:thiamin-phosphate phosphotransferase, rxn00438; EC 2.7.4.16; dG'0 -2.1 +/- 1.8 kcal/mol (dGPredictor)
6. S-Adenosyl-L-methionine + AIR => Formate + L-Methionine + 2 H+ + CO + 4-Amino-5-phosphomethyl-2-methylpyrimidine + 5'-Deoxyadenosine
  thiC (gene name), rxn20643; EC 4.1.99.17
7. S-Adenosyl-L-methionine + L-Tyrosine + Donor-H2 <=> L-Methionine + 2 H+ + p-Cresol + 5'-Deoxyadenosine + Iminoglycine + Acceptor
  2-iminoacetate synthase, rxn21631; EC 4.1.99.19
8. NADPH + S-Adenosyl-L-methionine + L-Tyrosine => NADP + L-Methionine + p-Cresol + 5'-Deoxyadenosine + Iminoglycine
  unnamed reaction, rxn42709; EC 4.1.99.19
9. H+ + Adenylated-ThiS-Proteins + ThiI-S-sulfanylcysteine <=> AMP + Sulfur-Carrier-Proteins-ThiI + Thiocarboxyadenylated-ThiS-Proteins
  RXN-9788.c, rxn25838
10. Sulfur-Carrier-Proteins-ThiI <=> L-Cysteine-Desulfurases
  unnamed reaction, rxn43884
11. L-Cysteine + L-Cysteine-Desulfurases <=> L-Alanine + H+ + Persulfurated-L-cysteine-desulfurases
  IscS, rxn26037; EC 2.8.1.7
12. ATP + H+ + Thi-S <=> PPi + Adenylated-ThiS-Proteins
  ATP:[ThiS] adenylyltransferase, rxn25839; EC 2.7.7.73, 2.7.7.M15
13. C15812 + Adenylated-ThiS-Proteins + 2 Reduced-ferredoxins <=> AMP + 2 Oxidized-ferredoxins + Sulfur-Carrier-Proteins-ThiI + Thiocarboxyadenylated-ThiS-Proteins
  unnamed reaction, rxn43837
14. L-Cysteine + L-Cysteine-Desulfurases <=> L-Alanine + C15812
  L-cysteine:[enzyme cysteine] sulfurtransferase, rxn42413

Classes: Thiamine Biosynthesis; Vitamin Biosynthesis; Cofactor, Prosthetic Group, Electron Carrier, and Vitamin Biosynthesis

Contains: 4-amino-2-methyl-5-diphosphomethylpyrimidine biosynthesis; L-alanine biosynthesis III; thiamine diphosphate biosynthesis I (E. coli); thiazole biosynthesis I (facultative anaerobic bacteria)